MNXR188746: RE0565

Reaction: octadecanoyl-CoA + malonyl-CoA + H(+) = 3-oxoeicosanoyl-CoA + CO2 + CoA
Mass and charge balanced.
EC numbers: 2.3.1.-; 2.3.1.199 (very-long-chain 3-oxoacyl-CoA synthase)

The same reaction in each source database:
- BiGG RE0565C (RE0565): CO2 CO2 + Coenzyme A + 3-oxoicosanoyl-CoA(4-) = H+ + Malonyl CoA C24H33N7O19P3S + Stearoyl-CoA (n-C18:0CoA)
- MetaCyc RXN-13294: malonyl-CoA + stearoyl-CoA + H+ => 3-oxoicosanoyl-CoA + CO2 + coenzyme A
- Rhea 35319: octadecanoyl-CoA + malonyl-CoA + H(+) = 3-oxoeicosanoyl-CoA + CO2 + CoA
- ModelSEED rxn23551 (RXN-13312.c; 3-oxo-arachidoyl-CoA synthase): H+ + Malonyl-CoA + strcoa = CoA + CO2 + 3-oxo-arachidoyl-CoA
- ModelSEED rxn23552 (3-oxo-arachidoyl-CoA synthase; RXN-13294.r): H+ + Malonyl-CoA + strcoa = CoA + CO2 + 3-oxo-arachidoyl-CoA
- ModelSEED rxn23553 (3-oxo-arachidoyl-CoA synthase; RXN-13294.v): H+ + Malonyl-CoA + strcoa = CoA + CO2 + 3-oxo-arachidoyl-CoA
- VMH RE0565C: h + Stearoyl-CoA (n-C18:0CoA) + Malonyl-CoA => Carbon dioxide + Coenzyme A + 3-oxoeicosanoyl-CoA
